Hemicellulose degradation in Alicyclobacillus acidocaldarius subsp. acidocaldarius (strain ATCC 27009 / DSM 446 / BCRC 14685 / JCM 5260 / KCTC 1825 / NBRC 15652 / NCIMB 11725 / NRRL B-14509 / 104-IA) (Bacillus acidocaldarius)

Class: Glycan metabolism

Member: Glycoside hydrolase CelB, gene celB (Aaci_0048), UniProt C8WQ08, EC 3.2.1.4, 3.2.1.8
  Endohydrolysis of (1->4)-beta-D-glucosidic linkages in cellulose, lichenin and cereal beta-D-glucans. PMID:12919323
  Endohydrolysis of (1->4)-beta-D-xylosidic linkages in xylans. PMID:12919323, PMID:29686728
  Regulation: Optimal activity is obtained in the presence of Ca(2+) and Mg(2+) ions (10 mM each) (PubMed:12919323). In contrast, 10 mM Zn(2+) causes a 78% inhibition of activity (PubMed:12919323).
  Location: Secreted. Cell surface
  Evidence for the pathway: curator inference (PMID:12919323, PMID:29686728)
